Sms (MGI:MGI:109490)
Organism: Mus musculus
Type: Gene Ontology causal activity model

Annotated activities:
- Sms acts causally upstream of or within spermine metabolic process [mutant phenotype: PMID 9467015]
- Sms has spermine synthase activity [sequence orthology: PMID 9467015]